SDHA (Homo sapiens): relations recorded in PathBank
Pathway Commons derived these pairs by rule from the database's reactions. Any PMIDs belong to those reactions, and may not test the pair.

SDHA catalyses a step that follows the step catalysed by OXCT1 [PMID 6945861, 8682198, 8751852, 10964512, 11756565, 14249115 and 11 more].
SDHA catalyses a step that precedes the step catalysed by OXCT1 [PMID 6945861, 10964512, 11756565].